# MetR regulon

Organism: Burkholderia pseudomallei K96243
Source: RegPrecise 3
Regulator type: Transcription factor
Regulation mode: repressor (activator)
Size: 2 genes in 2 operons
Method: comparative genomics reconstruction; positions are relative to the first gene's start codon

Regulated operons:
Operon metR
  Site: ATGAATTTTTTTCAA at -41 (score 4.9)
  metR (BPSL2546): Homocysteine-responsive transcriptional regulator of methionine metabolism, LysR family
Operon metE
  Site: TTGAAAAAAATTCAT at -90 (score 4.9)
  metE (BPSL2545): 5-methyltetrahydropteroyltriglutamate--homocysteine methyltransferase (EC 2.1.1.14)

Biological process: Methionine biosynthesis
Effector: Homocysteine
Regulator family: LysR
Regulator locus tag: BPSL2546
Regulog: MetR - Burkholderia
